Pathway: protein ubiquitination
Organism: Bovine herpesvirus 4 (strain DN-599) (BoHV-4) (Movar virus)

Class: Protein modification

Member: Probable E3 ubiquitin-protein ligase IE1, gene IE1, UniProt P27426, EC 2.3.2.27
  S-ubiquitinyl-[E2 ubiquitin-conjugating enzyme]-L-cysteine + [acceptor protein]-L-lysine = [E2 ubiquitin-conjugating enzyme]-L-cysteine + N(6)-ubiquitinyl-[acceptor protein]-L-lysine.
  Location: Membrane; Multi-pass membrane protein
